alpha-L-galactose-1-phosphate (cpd26629) in ModelSEED biochemistry

formula C6H11O9P, charge -2, mass 260.0; SMILES O=P([O-])([O-])O[C@H]1O[C@@H](CO)[C@@H](O)[C@@H](O)[C@@H]1O; InChIKey HXXFSFRBOHSIMQ-SXUWKVJYSA-L

Synonyms: beta-L-galactose 1-phosphate

MetaCyc CPDQT-4

Formed in:
- D-Mannose1-phosphate + GDP-L-galactose <=> GDP-mannose + alpha-L-galactose-1-phosphate (rxn26759)
- Glucose-1-phosphate + GDP-L-galactose <=> GDP-glucose + alpha-L-galactose-1-phosphate (rxn26760, EC 2.7.7.69)
- Phosphate + GDP-L-galactose <=> GDP + H+ + alpha-L-galactose-1-phosphate (rxn27009, EC 2.7.7.69)
Consumed in:
- H2O + alpha-L-galactose-1-phosphate => Phosphate + beta-L-galactose (rxn27010, EC 3.1.3.-)
- UTP + H+ + alpha-L-galactose-1-phosphate <=> PPi + UDP-galactose (rxn35669, EC 2.7.7.64)
- H2O + alpha-L-galactose-1-phosphate => Phosphate + L-Galactose (rxn46121, EC 3.1.3.93)